Protein: SUN1 (Sad1 and UNC84 domain containing 1)
Species: Homo sapiens
Database: PhosphoSitePlus regulatory sites
Protein type: Cytoskeletal; Membrane protein, integral
UniProt: O94901-9

Modified sites with a known effect (2):
- S48 phosphorylation: KLDPVFDsPRMSRRS | function: intracellular localization | note: accumulation in the ER | PMID 25482198
- S55 phosphorylation: SPRMSRRsLRLATTA | function: molecular association, regulation | protein binding: NXF1 (disrupted) | note: mRNA export | PMID 28831067
